Organism: Homo sapiens
Source: CORUM
Cell line: post-mortem striatal tissues
Purification: coimmunoprecipitation
Reference: PMID 21113156

Subunits (2):
- DRD1 (dopamine receptor D1): D(1A) dopamine receptor
- DRD2 (dopamine receptor D2): D(2) dopamine receptor

Complex: DRD1-DRD2 complex
The dopamine D1-D2 receptor complex induces calcium release via a Gq-dependent pathway distinct from Gs/Golf- or Gi/Go-dependent pathways activated by D1R or D2R independently. In rats administration of an interfering peptide that disrupts the D1-D2 receptor complex substantially reduced immobility in the forced swim test (FST) without affecting locomotor activity, and decreased escape failures in learned helplessness tests in rats (PMID: 21113156). In rats, the sex difference in D1-D2 levels occurred even though D1 receptor expression was lower in female than in male with no difference in D2 receptor expression. Analysis of signaling pathways revealed that the sex difference in D1-D2 heteromer expression led to differences in basal and heteromer-stimulated activities of two important signaling pathways, BDNF/TrkB and Akt/GSK3/beta-catenin (PMID: 32087746). Pharmacological analysis together with a highly selective interfering peptide further showed that the D1-D2 receptor complex had signaling characteristics distinct from its constituent D1 or D2 receptors, being coupled to the Gq protein with the promotion of intracellular calcium signaling through activation of phospholipase C. The behavioral consequences of D1–D2 receptor heteromer disruption was in and of itself reward enhancing. D1-D2 receptor heteromer disruption also augmented cocaine reward, and led to the promotion, exacerbation and acceleration of the locomotor activating and incentive motivational effects associated with cocaine. The present findings indicate that a role of the D1-D2 heteromer is to exert tonic inhibition on brain reward mechanisms and thus function as a brake to constrain the development and expression of addiction-like behaviors, a finding that would have significance in humans given the identification of D1-D2 heteromers in human striatum. Expression of the D1-D2 heteromer was reduced in adolescent rat NAc suggesting a possible involvement in adolescent cocaine addiction vulnerability through amplification of the rewarding effects of the drug (PMID: 27480020).
Synonyms: D1R-D2R complex; dopamine D1/D2 receptor heteromer
Functions: regulation of heart rate; plasma membrane; G protein-coupled receptor signaling pathway; G protein-coupled dopamine receptor signaling pathway; regulation of blood pressure; brain-derived neurotrophic factor receptor signaling pathway; response to cocaine; phosphatidylinositol 3-kinase/protein kinase B signal transduction; calcium ion homeostasis
Disease: Coupling between dopamine D1 and D2 receptors was markedly increased in postmortem brain of subjects suffering from major depression (PMID: 21113156). Haloperidol, a first generation antipsychotic, is used in the treatment of schizophrenia, tics in Tourette's syndrome, mania in bipolar disorder, delirium, agitation, acute psychosis and hallucinations in alcohol withdrawal (PMID: 29054453). Depression and anxiety are more common among females than males and represent a leading cause of disease-related disability in women. In non-human primate caudate nucleus and in rat striatum, females expressed higher density of D1-D2 heteromer complexes and a greater number of D1-D2 expressing neurons compared to males. The results suggest that the higher D1-D2 heteromer expression in female may significantly increase predisposition to depressive-like and anxiety-like behavior in female animals (PMID: 32087746).
Drugs: In H9c2 cells, haloperidol caused disruption of the D1R/D2R complex (PMID: 29054453). In rats the physical interaction between the D1 and D2 receptor could be disrupted by a small peptide generated from the D1 receptor sequence, leading to a switch in G-protein affinities and loss of calcium signaling, resulting in the inhibition of D1-D2 heteromer function. The use of the D1-D2 heteromer-disrupting peptide in vivo revealed a pathophysiological role for the D1-D2 heteromer in the modulation of behavioral despair (PMID: 25063849). In rats D1-D2 heteromer stimulating SKF 83959 treatment significantly enhanced the latency to immobility in the forced swim test, increased the latency to drink condensed milk and reduced total milk consumption in the novelty-induced hypophagia test, and additionally reduced the total time spent in the open arms in the elevated plus maze test. These pro-depressant and anxiogenic effects of SKF 83959 were consistently abolished or attenuated by the selective D1-D2 heteromer-disrupting TAT-D1 peptide pre-treatment, signifying the behaviours were mediated by the D1-D2 heteromer. In animals exposed to chronic unpredictable stress (CUS), TAT-D1 peptide treatment alone induced significant and rapid anxiolytic and antidepressant-like effects in two tests for CUS-induced anhedonia-like reactivity and in the novelty-suppressed feeding test (PMID: 26431907).
